Organism: Homo sapiens

Receptors in cell-cell communication lists:
1. IL17RB (Interleukin-17 receptor B): listed by Baccin 2019 (via LIANA), CellChatDB (via LIANA), CellChatDB v2, CellTalkDB, Cellinker (via LIANA), ConnectomeDB2025, Guide to Pharmacology (via LIANA), ICELLNET (via LIANA), ICELLNET v2, Kirouac 2010 (via LIANA), LIANA consensus, LRdb, NicheNet v1, NicheNet v2, OmniPath ligrecextra, Qiao 2014, Ramilowski 2015, connectomeDB2020, iTALK; IL17 signalling; secreted signaling; KEGG: hsa04060; Cytokine: IL17 family; secreted ligand; literature supported; stimulation; cytokine; PMID 24011563, 10749887, 11058597
2. IL17RA (Interleukin-17 receptor A): listed by Guide to Pharmacology (via LIANA), OmniPath ligrecextra; stimulation

Ligand: IL17B
Protein name: Interleukin-17B